A KEGG ortholog group

Diseases
Spermatogenic failure (H01282)

Functional classification
KEGG Orthology (KO) > Brite Hierarchies > Protein families: metabolism > Peptidases and inhibitors
KEGG Orthology (KO) > Brite Hierarchies > Protein families: genetic information processing > Membrane trafficking
Enzymes > 3. Hydrolases > 3.4  Acting on peptide bonds (peptidases) > 3.4.21  Serine endopeptidases > 3.4.21.10  this ortholog
Peptidases and inhibitors > Serine peptidases > Family S1: chymotrypsin family
Membrane trafficking > Exocytosis > Calcium ion-dependent exocytosis > Acrosomal exocytosis proteins

Name of this ortholog: acrosin
KEGG ortholog K01317
Symbol: ACR
EC: 3.4.21.10

Genes in model organisms
Homo sapiens (human): ACR
Mus musculus (house mouse): Acr
Rattus norvegicus (rat): Acr

References
Ferrer M et al. MMP2 and acrosin are major proteinases associated with the inner acrosomal membrane and may cooperate in sperm penetration of the zona pellucida during fertilization. Cell Tissue Res 349:881-95 (2012) doi:10.1007/s00441-012-1429-1
Baba T et al. Primary structure of human proacrosin deduced from its cDNA sequence. FEBS Lett 244:296-300 (1989) PMID:2493394
